succinyl-CoA:3-phenylsuccinate CoA-transferase
KEGG reaction R12982

## Equation
Phenylsuccinate + Succinyl-CoA <=> 3-Phenylsuccinyl-CoA + Succinate

## Compounds
  Succinate (C00042, C4H6O4)
  Succinyl-CoA (C00091, C25H40N7O19P3S)
  Phenylsuccinate (C22494, C10H10O4)
  3-Phenylsuccinyl-CoA (C22496)

## Enzymes
  phenylsuccinyl-CoA transferase (EC 2.8.3.28)
